3-Carboxy-2-hydroxymuconate semialdehyde (cpd02732) in ModelSEED biochemistry

formula C7H4O6, charge -2, mass 184.0; SMILES O=C/C=C/C(C(=O)[O-])=C(\O)C(=O)[O-]; InChIKey QTJJMXJJLLAWNP-PMRVSPHWSA-L

Synonyms: 2-hydroxy-3-(3-oxoprop-1-enyl)but-2-enedioate; 2-hydroxy-3-(3-oxoprop-1-enyl)but-2-enedioate dianion; 2-hydroxy-3-(3-oxoprop-1-enyl)but-2-enedioate(2-)

KEGG C04480; MetaCyc CPD-247; ChEBI 58346

Formed in:
- O2 + 2,3-Dihydroxybenzoate => H+ + 3-Carboxy-2-hydroxymuconate semialdehyde (rxn01096, EC 1.13.11.14)
Consumed in:
- H+ + 3-Carboxy-2-hydroxymuconate semialdehyde => CO2 + 2-Hydroxymuconic semialdehyde (rxn01994)